A lipid-related gene of Homo sapiens (LIPID MAPS Proteome Database).

EC Number: 3.1.3.27
Catalytic Activity: [a protein]-serine/threonine phosphate + H(2)O = [a protein]-serine/threonine + phosphate.
Catalytic Activity: Phosphatidylglycerophosphate + H(2)O = phosphatidylglycerol + phosphate.
Catalytic Activity: Protein tyrosine phosphate + H(2)O = protein tyrosine + phosphate.
Function: Lipid phosphatase which dephosphorylates phosphatidylglycerophosphate (PGP) to phosphatidylglycerol (PG). PGP is an essential intermediate in the biosynthetic pathway of cardiolipin, a mitochondrial-specific phospholipid regulating the membrane integrity and activities of the organelle. Has also been shown to display phosphatase activity toward phosphoprotein substrates, specifically mediates dephosphorylation of mitochondrial proteins, thereby playing an essential role in ATP production. Has probably a preference for proteins phosphorylated on Ser and/or Thr residues compared to proteins phosphorylated on Tyr residues. Probably involved in regulation of insulin secretion in pancreatic beta cells (By similarity).
Pathway: Phospholipid metabolism; phosphatidylglycerol biosynthesis; phosphatidylglycerol from CDP-diacylglycerol: step 2/2.
Similarity: Belongs to the protein-tyrosine phosphatase family. Non-receptor class dual specificity subfamily.
Similarity: Contains 1 tyrosine-protein phosphatase domain.
Subcellular Location: Mitochondrion inner membrane . Note=Associated with the inner membrane.
BioCyc pathways: 3-phosphoinositide degradation
Reactome pathways: Glycerophospholipid biosynthesis; Phospholipid metabolism; Synthesis of PG
GO function: phosphatidylglycerophosphatase activity (ISS); phosphatidylinositol-4,5-bisphosphate 5-phosphatase activity (IBA); protein tyrosine phosphatase activity (IEA); protein tyrosine/serine/threonine phosphatase activity (IBA)
GO process: cardiolipin biosynthetic process (ISS); glycerophospholipid biosynthetic process (TAS); inositol phosphate dephosphorylation (IBA); phosphatidylglycerol biosynthetic process (TAS); phospholipid metabolic process (TAS); protein dephosphorylation (IBA); small molecule metabolic process (TAS)
GO component: mitochondrial inner membrane (IEA); mitochondrion (IBA); nucleus (IDA)
Domains: Dual specificity phosphatase; Dual specificity phosphatase, catalytic domain; Protein-tyrosine phosphatase, active site; Protein-tyrosine phosphatase-like; Protein-tyrosine/Dual specificity phosphatase

The entry described above is PTPMT1, protein tyrosine phosphatase, mitochondrial 1 (Homo sapiens).